KLF11 (KLF transcription factor 11)
Homo sapiens, TRRUST v2

Content: regulatory links found by sentence-based text mining and checked by hand

Activated targets (1):
- INS (insulin): PMID 18593768, 15774581, 18199129, 21592955

Targets, direction not stated (2):
- COL1A2 (collagen type I alpha 2 chain): PMID 24069400
- PDX1 (pancreatic and duodenal homeobox 1): PMID 19843526
